# Hypotaurocyamine
KEGG compound C02419

## Properties
Formula: C3H9N3O2S
Exact mass: 151.0415
Mol weight: 151.19

## Reactions
ATP + Hypotaurocyamine <=> ADP + N-Phosphohypotaurocyamine (R03939, EC 2.7.3.6)

## Cross-references
PubChem: 5450
ChEBI: 16209
J-GLOBAL: J2.736.644I
